Glucose signaling and regulatory pathway in the yeast S
Architecture of transcriptional regulatory circuits is knitted over the topology of bio-molecular interaction networks. Ana Paula Oliveira, et al. BMC Syst Biol. 2008;2:17-17. PMC2268660, F3

Glucose signaling and regulatory pathway in the yeast S. cerevisiae. A) Inferred regulatory interaction map for glucose repression. We used genome-wide gene expression data from different mutants with deletions in key glucose repression elements (Δgrr1, Δhxk2, Δmig1, Δmig1mig2 and Δrgt1) [9,11] to determine Reporter TFs (p-value < 0.01; see Additional file ). The graph links the deleted elements (colored nodes) to the corresponding Reporter TFs. The end arrow indicates if the protein is also a 'Reporter TF for Up-Regulated Genes only' (triangular arrow), a 'Reporter TF for Down-Regulated Gene Only (T arrow), both (diamond arrow) or none (no arrow). B) The two main pathways reported in literature for glucose sensing and signaling in yeast.

Text mining of the figure suggests these Homo sapiens genes: LGALS4, TYRP1, PIMREG, NUDT1, HAND1, RFTN1, NFYA
